Glycan: (GlcNAc)2 (Man)4
KEGG glycan G00606

[Properties]
  Mass: 1073
  Composition: (GlcNAc)2 (Man)4

[Cross-references]
  CCSD
  :
  5797
  5800
  8526
  17376
  18304
  25021
  25144
  GlyTouCan:
  G97023FS
  JCGGDB:
  JCGG-STR026755
